Biotin synthase (bioB, PA0500)

Organism: Pseudomonas aeruginosa PAO1
General function: Involved in catalytic activity
Specific function: Catalyzes the conversion of dethiobiotin (DTB) to biotin by the insertion of a sulfur atom into dethiobiotin via a radical- based mechanism

Reactions:
[2Fe-2S] iron-sulfur cluster + S-Adenosylmethionine + Dethiobiotin => [2Fe-1S] desulfurated iron-sulfur cluster + Biotin + 5'-Deoxyadenosine + Hydrogen ion + L-Methionine
a sulfurated [sulfur carrier] + dethiobiotin + 2 S-adenosyl-L-methionine + 2 a reduced [2Fe-2S] ferredoxin => an unsulfurated [sulfur carrier] + biotin + 2 5'-deoxyadenosine + 2 L-methionine + 2 an oxidized [2Fe-2S] ferredoxin

Metabolites:
5'-Deoxyadenosine; a sulfurated [sulfur carrier]; Biotin; Dethiobiotin; Hydrogen ion; Hydrogen sulfide; L-Methionine; S-Adenosylmethionine

Gene Ontology:
Function: binding; biotin synthase activity; catalytic activity; iron-sulfur cluster binding; metal cluster binding; sulfurtransferase activity; transferase activity; transferase activity, transferring sulfur-containing groups
Process: biotin biosynthetic process; biotin metabolic process; cellular metabolic process; cofactor metabolic process; metabolic process; small molecule metabolic process; vitamin metabolic process; water-soluble vitamin metabolic process